Data on one enzyme class from the literature (BRENDA) (part 3 of 5)
Reaction: ADP-D-ribose + H2O = AMP + D-ribose 5-phosphate

kcat:
- 0.00011 s-1 for ADP-ribose (mutant enzyme E82Q, in presence of Mg2+); Thermus thermophilus [Yoshiba 2004]
- 0.00014 s-1 for ADP-ribose (mutant enzyme E82Q, in presence of Zn2+); Thermus thermophilus [Yoshiba 2004]
- 0.00015 s-1 for ADP-ribose (mutant enzyme E86Q, in presence of Mg2+); Thermus thermophilus [Yoshiba 2004]
- 0.00032 s-1 for ADP-ribose (mutant enzyme E86Q, in presence of Zn2+); Thermus thermophilus [Yoshiba 2004]
- 0.0005 s-1 for cADP-ribose (wild-type, pH 7.5, temperature not specified in the publication); Danio rerio [Rodrigues 2012]
- 0.000939 s-1 for ADP-ribose (25°C, pH 7.6, mutant enzyme E82Q); Thermus thermophilus [Ooga 2005]
- 0.00153 s-1 for ADP-ribose (25°C, pH 7.6, mutant enzyme E86Q); Thermus thermophilus [Ooga 2005]
- 0.0019 s-1 for ADP-D-ribose (mutant enzyme E112Q, at pH 7.0 and 37°C); Homo sapiens [Zha 2008]
- 0.003 s-1 for ADP-ribose (mutant R43A, pH 7.5, 37°C); Homo sapiens [Cabezas 2015]
- 0.0069 s-1 for ADP-D-ribose (mutant enzyme E116Q, at pH 7.0 and 37°C); Homo sapiens [Zha 2008]
- 0.025 s-1 for CDP-choline (mutant R43A, pH 7.5, 37°C); Homo sapiens [Cabezas 2015]
- 0.035 s-1 for ADP-ribose (25°C, pH 7.6, mutant enzyme R81Q); Thermus thermophilus [Ooga 2005]
- 0.0411 s-1 for ADP-ribose (25°C, pH 7.6, mutant enzyme R54Q); Thermus thermophilus [Ooga 2005]
- 0.052-2.1 s-1 for ADP-ribose (25°C, pH 7.6, mutant enzyme Y28Q); Thermus thermophilus [Ooga 2005]
- 0.057-0.65 s-1 for ADP-ribose (25°C, pH 7.6, wild-type enzyme); Thermus thermophilus [Ooga 2005]
- 0.058 s-1 for ADP-D-ribose (mutant enzyme W28A/W46A, at pH 7.0 and 37°C); Homo sapiens [Zha 2008]
- 0.06 s-1 for ADP-ribose (37°C, pH 8.0, AtNUDT10); Arabidopsis thaliana [Ogawa 2005]
- 0.1 s-1 for ADP-D-ribose (mutant enzyme E166Q, at pH 7.0 and 37°C); Homo sapiens [Zha 2008]
- 0.11 s-1 for 2',3'-cAMP (mutant N110A, pH 7.5, 37°C); Homo sapiens [Cabezas 2015]
- 0.11 s-1 for ADP-ribose (37°C, pH 8.0, AtNUDT6); Arabidopsis thaliana [Ogawa 2005]
- 0.12 s-1 for ADP-ribose (37°C, pH 8.0, AtNUDT2); Arabidopsis thaliana [Ogawa 2005]
- 0.12 s-1 for ADP-ribose (37°C, pH 8.0, AtNUDT7); Arabidopsis thaliana [Ogawa 2005]
- 0.18 s-1 for ADP-D-ribose (mutant enzyme R84Q, at pH 7.0 and 37°C); Homo sapiens [Zha 2008]
- 0.2 s-1 for ADP (mutant H97A, pH 7.5, temperature not specified in the publication); Danio rerio [Rodrigues 2012]
- 0.23 s-1 for ADP-ribose (25°C, pH 7.6, mutant enzyme E63Q); Thermus thermophilus [Ooga 2005]
- 0.32 s-1 for ADP-D-ribose (mutant enzyme R111Q, at pH 7.0 and 37°C); Homo sapiens [Zha 2008]
- 0.4 s-1 for ADP-ribose (mutant H97A, pH 7.5, temperature not specified in the publication); Danio rerio [Rodrigues 2012]
- 0.41 s-1 for ADP-D-ribose (mutant enzyme R51Q, at pH 7.0 and 37°C); Homo sapiens [Zha 2008]
- 0.41 s-1 for ADP-ribose (25°C, pH 7.6, mutant enzyme E70Q); Thermus thermophilus [Ooga 2005]
- 0.47 s-1 for ADP-ribose (mutant H111A, pH 7.5, 37°C); Homo sapiens [Cabezas 2015]
- 0.7 s-1 for ADP-ribose (mutant enzyme D126N, in presence of Mg2+); Thermus thermophilus [Yoshiba 2004]
- 0.7 s-1 for ADP-ribose (mutant enzyme E129Q, in presence of Mg2+); Thermus thermophilus [Yoshiba 2004]
- 0.78 s-1 for 2''-O-acetyl-ADP-ribose (at pH 7.5 and 37°C); Mus musculus [Rafty 2002]
- 0.8 s-1 for CDP-choline (mutant H97A, pH 7.5, temperature not specified in the publication); Danio rerio [Rodrigues 2012]
- 0.8 s-1 for CDP-glycerol (mutant H97A, pH 7.5, temperature not specified in the publication); Danio rerio [Rodrigues 2012]
- 0.94 s-1 for ADP-D-ribose (at pH 7.5 and 37°C); Mus musculus [Rafty 2002]
- 0.95 s-1 for 2',3'-cAMP (mutant R43A, pH 7.5, 37°C); Homo sapiens [Cabezas 2015]
- 0.97 s-1 for ADP-ribose (25°C, pH 7.6, mutant enzyme R18Q); Thermus thermophilus [Ooga 2005]
- 1.12 s-1 for ADP-ribose (25°C, pH 7.6, mutant enzyme E85Q); Thermus thermophilus [Ooga 2005]
- 1.14 s-1 for ADPribose 2'-phosphate; Methanocaldococcus jannaschii [Sheikh 1998]
- 1.4 s-1 for ADP-ribose (pH 7.5, 25°C); Thermus thermophilus [Wakamatsu 2008]
- 1.8 s-1 for ADP (wild-type, pH 7.5, temperature not specified in the publication); Danio rerio [Rodrigues 2012]
- 1.8 s-1 for ADPribose (pH 9.5, 37°C); Synechococcus sp. [Okuda 2004]
- 1.9 s-1 for ADPribose; Methanocaldococcus jannaschii [Dunn 1999]
- 1.98 s-1 for ADPribose; Methanocaldococcus jannaschii [Sheikh 1998]
- 10 s-1 for ADP-ribose (mutant Q27H, pH 7.5, 37°C); Homo sapiens [Cabezas 2015]
- 10.04 s-1 for ADP-ribose (25°C, pH 7.6, mutant enzyme Y28Q); Thermus thermophilus [Ooga 2005]
- 10.3 s-1 for ADP-D-ribose (mutant enzyme Q82A, at pH 7.0 and 37°C); Homo sapiens [Zha 2008]
- 10.4 s-1 for ADP-D-ribose (mutant enzyme D133N, at pH 7.0 and 37°C); Homo sapiens [Zha 2008]
- 10.65 s-1 for ADP-ribose (25°C, pH 7.6, wild-type enzyme); Thermus thermophilus [Ooga 2005]
- 11.3 s-1 for ADP-D-ribose (mutant enzyme W46A, at pH 7.0 and 37°C); Homo sapiens [Zha 2008]
- 11.4 s-1 for ADP-ribose (pH 7.0, 37°C, wild-type enzyme); Homo sapiens [Zha 2008]
- 11.8 s-1 for ADP-D-ribose (wild type enzyme, at pH 7.0 and 37°C); Homo sapiens [Zha 2008]
- 117 s-1 for ADPribose; Escherichia coli [Dunn 1999]
- 12.2 s-1 for ADP-D-ribose (mutant enzyme D164A, at pH 7.0 and 37°C); Homo sapiens [Zha 2008]
- 12.4 s-1 for ADP-D-ribose (mutant enzyme L98A, at pH 7.0 and 37°C); Homo sapiens [Zha 2008]
- 12.9 s-1 for ADP-ribose (25°C, pH 7.6, mutant enzyme R27Q); Thermus thermophilus [Ooga 2005]
- 125.2 s-1 for CDP-ethanolamine (wild-type, pH 7.5, temperature not specified in the publication); Danio rerio [Rodrigues 2012]
- 13 s-1 for ADP-ribose (mutant F37A/L196F/C253A, pH 7.5, 37°C); Homo sapiens [Cabezas 2015]
- 13.1 s-1 for ADP-D-ribose (mutant enzyme D164N, at pH 7.0 and 37°C); Homo sapiens [Zha 2008]
- 13.3 s-1 for ADP-D-ribose (mutant enzyme W28A, at pH 7.0 and 37°C); Homo sapiens [Zha 2008]
- 13.7 s-1 for ADP-D-ribose (mutant enzyme C139A, at pH 7.0 and 37°C); Homo sapiens [Zha 2008]
- 14 s-1 for ADP-ribose (mutant F37A, pH 7.5, 37°C); Homo sapiens [Cabezas 2015]
- 16 s-1 for ADP-ribose (mutant L196A, pH 7.5, 37°C); Homo sapiens [Cabezas 2015]
- 16 s-1 for cADP-ribose (mutant F37A/L196F/C253A, pH 7.5, 37°C); Homo sapiens [Cabezas 2015]
- 16.9 s-1 for 2',3'-cAMP (wild-type, pH 7.5, temperature not specified in the publication); Danio rerio [Rodrigues 2012]
- 17.05 s-1 for ADP-ribose (25°C, pH 7.6, mutant enzyme R18Q); Thermus thermophilus [Ooga 2005]
- 18 s-1 for ADP-ribose (wild-type, pH 7.5, temperature not specified in the publication); Danio rerio [Rodrigues 2012]
- 19 s-1 for 2',3'-cAMP (mutant F37A/L196A, pH 7.5, 37°C); Homo sapiens [Cabezas 2015]
- 19 s-1 for ADP-ribose (mutant F210A, pH 7.5, 37°C); Homo sapiens [Cabezas 2015]
- 2 s-1 for ADP-ribose (37°C, pH 8.0, ADP-ribose pyrophosphatase Slr1134); Synechocystis sp. [Okuda 2005]
- 2-8 s-1 for 2',3'-cAMP (mutant F37A/L196F, pH 7.5, 37°C); Homo sapiens [Cabezas 2015]
- 2-8 s-1 for ADP-ribose (wild-type enzyme, in presence of Zn2+); Thermus thermophilus [Yoshiba 2004]
- 2.07 s-1 for ADP-ribose (25°C, pH 7.6, mutant enzyme E73Q); Thermus thermophilus [Ooga 2005]
- 2.1 s-1 for CDP-ethanolamine (mutant H97A, pH 7.5, temperature not specified in the publication); Danio rerio [Rodrigues 2012]
- 2.2 s-1 for ADP-ribose (mutant enzyme D128N, in presence of Mg2+); Thermus thermophilus [Yoshiba 2004]
- 2.2 s-1 for CDP-choline (mutant H111A, pH 7.5, 37°C); Homo sapiens [Cabezas 2015]
- 2.3 s-1 for ADP-ribose (mutant H111N, pH 7.5, 37°C); Homo sapiens [Cabezas 2015]
- 2.42 s-1 for ADP-ribose (25°C, pH 7.6, mutant enzyme T155A); Thermus thermophilus [Ooga 2005]
- 2.43 s-1 for ADP-ribose (25°C, pH 7.6, mutant enzyme S102A); Thermus thermophilus [Ooga 2005]
- 2.5 s-1 for FAD (pH 7.5, 25°C); Thermus thermophilus [Wakamatsu 2008]
- 2.65 s-1 for ADP-ribose (25°C, pH 7.6, mutant enzyme T110A); Thermus thermophilus [Ooga 2005]
- 2.7 s-1 for 2',3'-cAMP (mutant F210A, pH 7.5, 37°C); Homo sapiens [Cabezas 2015]
- 2.7 s-1 for ADP-D-ribose (mutant enzyme E115Q, at pH 7.0 and 37°C); Homo sapiens [Zha 2008]
- 2.97 s-1 for ADP-ribose (25°C, pH 7.6, mutant enzyme E108Q); Thermus thermophilus [Ooga 2005]
- 20 s-1 for 2',3'-cAMP (mutant F37A/L196F/C253A, pH 7.5, 37°C); Homo sapiens [Cabezas 2015]
- 20 s-1 for ADP-ribose (37°C, pH 8.0, ADP-ribose pyrophosphatase Sll1054); Synechocystis sp. [Okuda 2005]
- 25 s-1 for CDP-choline (mutant F37A/L196A, pH 7.5, 37°C); Homo sapiens [Cabezas 2015]
- 26 s-1 for CDP-choline (mutant F37A/L196F, pH 7.5, 37°C); Homo sapiens [Cabezas 2015]
- 29 s-1 for CDP-choline (mutant L196A, pH 7.5, 37°C); Homo sapiens [Cabezas 2015]
- 29.7 s-1 for 2',3'-cAMP (mutant H97A, pH 7.5, temperature not specified in the publication); Danio rerio [Rodrigues 2012]
- 3-6 s-1 for 2',3'-cAMP (mutant F37A, pH 7.5, 37°C); Homo sapiens [Cabezas 2015]
- 3.2 s-1 for cADP-ribose (wild-type, pH 7.5, 37°C); Homo sapiens [Cabezas 2015]
- 3.3 s-1 for ADP-ribose (25°C, pH 7.6, mutant enzyme S153A); Thermus thermophilus [Ooga 2005]
- 3.32 s-1 for ADP-ribose (25°C, pH 7.6, mutant enzyme Y99F); Thermus thermophilus [Ooga 2005]
- 3.36 s-1 for CDP-ribose (25°C, pH 7.6, wild-type enzyme); Thermus thermophilus [Ooga 2005]
- 3.57 s-1 for GDP-ribose (25°C, pH 7.6, wild-type enzyme); Thermus thermophilus [Ooga 2005]
- 30 s-1 for 2',3'-cAMP (mutant L196A, pH 7.5, 37°C); Homo sapiens [Cabezas 2015]
- 33 s-1 for CDP-choline (mutant F37A, pH 7.5, 37°C); Homo sapiens [Cabezas 2015]
- 34 s-1 for 2',3'-cAMP (mutant H111N, pH 7.5, 37°C); Homo sapiens [Cabezas 2015]
- 35 s-1 for ADP-ribose (wild-type, pH 7.5, 37°C); Homo sapiens [Cabezas 2015]
- 37 s-1 for CDP-choline (mutant F37A/L196F/C253A, pH 7.5, 37°C); Homo sapiens [Cabezas 2015]
- 39 s-1 for CDP-choline (mutant Q27H, pH 7.5, 37°C); Homo sapiens [Cabezas 2015]
- 4.1 s-1 for ADP-ribose (mutant enzyme E127Q, in presence of Mg2+); Thermus thermophilus [Yoshiba 2004]
- 4.16 s-1 for ADP-ribose (25°C, pH 7.6, mutant enzyme H33A); Thermus thermophilus [Ooga 2005]
- 4.3 s-1 for 2',3'-cAMP (mutant Q27H, pH 7.5, 37°C); Homo sapiens [Cabezas 2015]
- 4.3 s-1 for ADP-ribose (mutant N110A, pH 7.5, 37°C); Homo sapiens [Cabezas 2015]
- 4.5 s-1 for ADP-D-ribose (mutant enzyme E93Q, at pH 7.0 and 37°C); Homo sapiens [Zha 2008]
- 4.9 s-1 for ADP-ribose (pH 9.0, 25°C); Thermus thermophilus [Wakamatsu 2008]
- 5 s-1 for FAD (pH 9.0, 25°C); Thermus thermophilus [Wakamatsu 2008]
- 5.3 s-1 for CDP-choline (mutant H111N, pH 7.5, 37°C); Homo sapiens [Cabezas 2015]
- 5.5 s-1 for ADP-ribose (pH 7.5, 37°C); Homo sapiens [Gasmi 1999]
- 5.68 s-1 for ADP-ribose (25°C, pH 7.6, mutant enzyme I19A); Thermus thermophilus [Ooga 2005]
- 5.7 s-1 for ADP-ribose (wild-type enzyme, in presence of Mg2+); Thermus thermophilus [Yoshiba 2004]
- 5.7 s-1 for CDP-choline (mutant N110A, pH 7.5, 37°C); Homo sapiens [Cabezas 2015]
- 5.93 s-1 for ADP-ribose (25°C, pH 7.6, mutant enzyme L68A); Thermus thermophilus [Ooga 2005]
- 50 s-1 for ADP-ribose (mutant F37Y, pH 7.5, 37°C); Homo sapiens [Cabezas 2015]
- 50 s-1 for CDP-choline (mutant F210A, pH 7.5, 37°C); Homo sapiens [Cabezas 2015]
- 50 s-1 for CDP-choline (wild-type, pH 7.5, 37°C); Homo sapiens [Cabezas 2015]
- 6 s-1 for ADP-D-ribose (mutant enzyme R196Q, at pH 7.0 and 37°C); Homo sapiens [Zha 2008]
- 6.74 s-1 for ADP-ribose (25°C, pH 7.6, mutant enzyme Q52A); Thermus thermophilus [Ooga 2005]
- 6.96 s-1 for ADP-ribose (pH 8.0); Autographa californica multiple nucleopolyhedrovirus [Ge 2007]
- 60 s-1 for 2',3'-cAMP (wild-type, pH 7.5, 37°C); Homo sapiens [Cabezas 2015]
- 64.8 s-1 for ADPribose; Bacillus subtilis [Dunn 1999]
- 67.2 s-1 for CDP-choline (wild-type, pH 7.5, temperature not specified in the publication); Danio rerio [Rodrigues 2012]
- 7 s-1 for ADP-ribose (mutant F37A/L196A, pH 7.5, 37°C); Homo sapiens [Cabezas 2015]
- 7.3 s-1 for ADP-D-ribose (mutant enzyme D133A, at pH 7.0 and 37°C); Homo sapiens [Zha 2008]
- 7.4 s-1 for 2',3'-cAMP (mutant H111A, pH 7.5, 37°C); Homo sapiens [Cabezas 2015]
- 7.92 s-1 for ADPribose; Saccharomyces cerevisiae [Dunn 1999]
- 70 s-1 for 2',3'-cAMP (mutant F37Y, pH 7.5, 37°C); Homo sapiens [Cabezas 2015]
- 76 s-1 for CDP-choline (mutant F37Y, pH 7.5, 37°C); Homo sapiens [Cabezas 2015]
- 79 s-1 for CDP-choline (mutant C253A, pH 7.5, 37°C); Homo sapiens [Cabezas 2015]
- 8 s-1 for ADP-ribose (mutant F37A/L196F, pH 7.5, 37°C); Homo sapiens [Cabezas 2015]
- 8 s-1 for ADPribose; Homo sapiens [Lin 2001]
- 8.6 s-1 for ADP-ribose (37°C, pH 8.0, ADP-ribose pyrophosphatase Slr0920); Synechocystis sp. [Okuda 2005]
- 8.9 s-1 for cADP-ribose (mutant C253A, pH 7.5, 37°C); Homo sapiens [Cabezas 2015]
- 83 s-1 for 2',3'-cAMP (mutant C253A, pH 7.5, 37°C); Homo sapiens [Cabezas 2015]
- 9.1 s-1 for ADP-glucose (25°C, pH 7.6, wild-type enzyme); Thermus thermophilus [Ooga 2005]
- 9.2 s-1 for ADPribose; Haemophilus influenzae [Dunn 1999]
- 95.6 s-1 for CDP-glycerol (wild-type, pH 7.5, temperature not specified in the publication); Danio rerio [Rodrigues 2012]
- 97 s-1 for ADP-ribose (mutant C253A, pH 7.5, 37°C); Homo sapiens [Cabezas 2015]
- for ADP-ribose (25°C, pH 7.6, mutant enzyme I19A); Thermus thermophilus [Ooga 2005]

kcat/KM:
- 0.0001 mM-1 s-1 for cADP-ribose (mutant R43A, pH 7.5, 37°C); Homo sapiens [Cabezas 2015]
- 0.0011 mM-1 s-1 for ADP (mutant H97A, pH 7.5, temperature not specified in the publication); Danio rerio [Rodrigues 2012]
- 0.002 mM-1 s-1 for CDP-choline (mutant H97A, pH 7.5, temperature not specified in the publication); Danio rerio [Rodrigues 2012]
- 0.0027 mM-1 s-1 for ADP-D-ribose (mutant enzyme E112Q, at pH 7.0 and 37°C); Homo sapiens [Zha 2008]
- 0.005 mM-1 s-1 for ADP-D-ribose (mutant enzyme W28A/W46A, at pH 7.0 and 37°C); Homo sapiens [Zha 2008]
- 0.006 mM-1 s-1 for CDP-choline (mutant R43A, pH 7.5, 37°C); Homo sapiens [Cabezas 2015]
- 0.007 mM-1 s-1 for CDP-ethanolamine (mutant H97A, pH 7.5, temperature not specified in the publication); Danio rerio [Rodrigues 2012]
- 0.008 mM-1 s-1 for cADP-ribose (mutant F210A, pH 7.5, 37°C); Homo sapiens [Cabezas 2015]
- 0.028 mM-1 s-1 for cADP-ribose (wild-type, pH 7.5, temperature not specified in the publication); Danio rerio [Rodrigues 2012]
- 0.03 mM-1 s-1 for ADP-ribose (mutant R43A, pH 7.5, 37°C); Homo sapiens [Cabezas 2015]
- 0.07 mM-1 s-1 for cADP-ribose (mutant H111A, pH 7.5, 37°C); Homo sapiens [Cabezas 2015]
- 0.1 mM-1 s-1 for 2',3'-cAMP (mutant N110A, pH 7.5, 37°C); Homo sapiens [Cabezas 2015]
- 0.12 mM-1 s-1 for CDP-glycerol (mutant H97A, pH 7.5, temperature not specified in the publication); Danio rerio [Rodrigues 2012]
- 0.13 mM-1 s-1 for 2',3'-cAMP (mutant R43A, pH 7.5, 37°C); Homo sapiens [Cabezas 2015]
- 0.13 mM-1 s-1 for cADP-ribose (mutant N110A, pH 7.5, 37°C); Homo sapiens [Cabezas 2015]
- 0.15 mM-1 s-1 for cADP-ribose (mutant Q27H, pH 7.5, 37°C); Homo sapiens [Cabezas 2015]
- 0.23 mM-1 s-1 for ADP-D-ribose (mutant enzyme E116Q, at pH 7.0 and 37°C); Homo sapiens [Zha 2008]
- 0.29 mM-1 s-1 for cADP-ribose (mutant H111N, pH 7.5, 37°C); Homo sapiens [Cabezas 2015]
- 0.3 mM-1 s-1 for CDP-choline (mutant H111A, pH 7.5, 37°C); Homo sapiens [Cabezas 2015]
- 0.4 mM-1 s-1 for 2',3'-cAMP (mutant F210A, pH 7.5, 37°C); Homo sapiens [Cabezas 2015]
- 0.66 mM-1 s-1 for ADP (wild-type, pH 7.5, temperature not specified in the publication); Danio rerio [Rodrigues 2012]
- 0.9 mM-1 s-1 for cADP-ribose (mutant F37A/L196A, pH 7.5, 37°C); Homo sapiens [Cabezas 2015]
- 0.9 mM-1 s-1 for cADP-ribose (mutant L196A, pH 7.5, 37°C); Homo sapiens [Cabezas 2015]
- 1.2 mM-1 s-1 for ADP-D-ribose (mutant enzyme R51Q, at pH 7.0 and 37°C); Homo sapiens [Zha 2008]
- 1.3 mM-1 s-1 for cADP-ribose (mutant F37A, pH 7.5, 37°C); Homo sapiens [Cabezas 2015]
- 1.5 mM-1 s-1 for CDP-choline (mutant N110A, pH 7.5, 37°C); Homo sapiens [Cabezas 2015]
- 1.6 mM-1 s-1 for cADP-ribose (mutant F37A/L196F, pH 7.5, 37°C); Homo sapiens [Cabezas 2015]
- 1.7 mM-1 s-1 for ADP-D-ribose (mutant enzyme R84Q, at pH 7.0 and 37°C); Homo sapiens [Zha 2008]
- 1.9 mM-1 s-1 for 2',3'-cAMP (mutant Q27H, pH 7.5, 37°C); Homo sapiens [Cabezas 2015]
- 1000 mM-1 s-1 for ADP-ribose (mutant C253A, pH 7.5, 37°C); Homo sapiens [Cabezas 2015]
- 11 mM-1 s-1 for ADP-ribose (mutant F37A/L196F/C253A, pH 7.5, 37°C); Homo sapiens [Cabezas 2015]
- 12 mM-1 s-1 for ADP-ribose (mutant F37A, pH 7.5, 37°C); Homo sapiens [Cabezas 2015]
- 120 mM-1 s-1 for ADP-D-ribose (mutant enzyme E93Q, at pH 7.0 and 37°C); Homo sapiens [Zha 2008]
- 120 mM-1 s-1 for ADP-ribose (mutant L196A, pH 7.5, 37°C); Homo sapiens [Cabezas 2015]
- 13 mM-1 s-1 for ADP-D-ribose (mutant enzyme R111Q, at pH 7.0 and 37°C); Homo sapiens [Zha 2008]
- 14 mM-1 s-1 for CDP-choline (mutant Q27H, pH 7.5, 37°C); Homo sapiens [Cabezas 2015]
- 15 mM-1 s-1 for ADP-ribose (mutant N110A, pH 7.5, 37°C); Homo sapiens [Cabezas 2015]
- 150 mM-1 s-1 for CDP-choline (wild-type, pH 7.5, 37°C); Homo sapiens [Cabezas 2015]
- 160 mM-1 s-1 for CDP-choline (mutant C253A, pH 7.5, 37°C); Homo sapiens [Cabezas 2015]
- 17 mM-1 s-1 for CDP-choline (mutant F37A/L196F, pH 7.5, 37°C); Homo sapiens [Cabezas 2015]
- 17.3 mM-1 s-1 for 2''-O-acetyl-ADP-ribose (at pH 7.5 and 37°C); Mus musculus [Rafty 2002]
- 18 mM-1 s-1 for 2',3'-cAMP (mutant H97A, pH 7.5, temperature not specified in the publication); Danio rerio [Rodrigues 2012]
- 180 mM-1 s-1 for CDP-choline (mutant F37Y, pH 7.5, 37°C); Homo sapiens [Cabezas 2015]
- 19 mM-1 s-1 for 2',3'-cAMP (mutant H111N, pH 7.5, 37°C); Homo sapiens [Cabezas 2015]
- 19.6 mM-1 s-1 for ADP-D-ribose (at pH 7.5 and 37°C); Mus musculus [Rafty 2002]
- 2 mM-1 s-1 for CDP-choline (mutant H111N, pH 7.5, 37°C); Homo sapiens [Cabezas 2015]
- 21 mM-1 s-1 for CDP-choline (mutant F37A/L196A, pH 7.5, 37°C); Homo sapiens [Cabezas 2015]
- 22 mM-1 s-1 for 2',3'-cAMP (wild-type, pH 7.5, temperature not specified in the publication); Danio rerio [Rodrigues 2012]
- 22 mM-1 s-1 for CDP-choline (mutant F37A/L196F/C253A, pH 7.5, 37°C); Homo sapiens [Cabezas 2015]
- 230 mM-1 s-1 for ADP-D-ribose (mutant enzyme D133N, at pH 7.0 and 37°C); Homo sapiens [Zha 2008]
- 25 mM-1 s-1 for 2',3'-cAMP (wild-type, pH 7.5, 37°C); Homo sapiens [Cabezas 2015]
- 28 mM-1 s-1 for 2',3'-cAMP (mutant F37Y, pH 7.5, 37°C); Homo sapiens [Cabezas 2015]
- 29 mM-1 s-1 for ADP-ribose (mutant H111N, pH 7.5, 37°C); Homo sapiens [Cabezas 2015]
- 3 mM-1 s-1 for ADP-ribose (mutant H111A, pH 7.5, 37°C); Homo sapiens [Cabezas 2015]
- 3.9 mM-1 s-1 for 2',3'-cAMP (mutant F37A/L196F, pH 7.5, 37°C); Homo sapiens [Cabezas 2015]
- 300 mM-1 s-1 for ADP-D-ribose (mutant enzyme C139A, at pH 7.0 and 37°C); Homo sapiens [Zha 2008]
- 32 mM-1 s-1 for 2',3'-cAMP (mutant C253A, pH 7.5, 37°C); Homo sapiens [Cabezas 2015]
- 32 mM-1 s-1 for CDP-ethanolamine (wild-type, pH 7.5, temperature not specified in the publication); Danio rerio [Rodrigues 2012]
- 34 mM-1 s-1 for CDP-choline (mutant F37A, pH 7.5, 37°C); Homo sapiens [Cabezas 2015]
- 340 mM-1 s-1 for ADP-ribose (wild-type, pH 7.5, temperature not specified in the publication); Danio rerio [Rodrigues 2012]
- 35.5 mM-1 s-1 for cADP-ribose (mutant F37A/L196F/C253A, pH 7.5, 37°C); Homo sapiens [Cabezas 2015]
- 390 mM-1 s-1 for ADP-D-ribose (mutant enzyme D164A, at pH 7.0 and 37°C); Homo sapiens [Zha 2008]
- 4 mM-1 s-1 for 2',3'-cAMP (mutant F37A/L196A, pH 7.5, 37°C); Homo sapiens [Cabezas 2015]
- 4 mM-1 s-1 for 2',3'-cAMP (mutant F37A/L196F/C253A, pH 7.5, 37°C); Homo sapiens [Cabezas 2015]
- 4 mM-1 s-1 for cADP-ribose (wild-type, pH 7.5, 37°C); Homo sapiens [Cabezas 2015]
- 4 mM-1 s-1 for CDP-choline (mutant F210A, pH 7.5, 37°C); Homo sapiens [Cabezas 2015]
- 4.1 mM-1 s-1 for cADP-ribose (mutant F37Y, pH 7.5, 37°C); Homo sapiens [Cabezas 2015]
- 4.3 mM-1 s-1 for ADP-D-ribose (mutant enzyme E166Q, at pH 7.0 and 37°C); Homo sapiens [Zha 2008]
- 4.8 mM-1 s-1 for ADP-ribose (mutant F37A/L196F, pH 7.5, 37°C); Homo sapiens [Cabezas 2015]
- 44 mM-1 s-1 for cADP-ribose (mutant C253A, pH 7.5, 37°C); Homo sapiens [Cabezas 2015]
- 48 mM-1 s-1 for CDP-glycerol (wild-type, pH 7.5, temperature not specified in the publication); Danio rerio [Rodrigues 2012]
- 5.6 mM-1 s-1 for CDP-choline (wild-type, pH 7.5, temperature not specified in the publication); Danio rerio [Rodrigues 2012]
- 5.9 mM-1 s-1 for ADP-ribose (mutant H97A, pH 7.5, temperature not specified in the publication); Danio rerio [Rodrigues 2012]
- 50 mM-1 s-1 for ADP-D-ribose (mutant enzyme R196Q, at pH 7.0 and 37°C); Homo sapiens [Zha 2008]
- 52 mM-1 s-1 for ADP-ribose (mutant Q27H, pH 7.5, 37°C); Homo sapiens [Cabezas 2015]
- 530 mM-1 s-1 for ADP-D-ribose (wild type enzyme, at pH 7.0 and 37°C); Homo sapiens [Zha 2008]
- 590 mM-1 s-1 for ADP-ribose (wild-type, pH 7.5, 37°C); Homo sapiens [Cabezas 2015]
- 6 mM-1 s-1 for 2',3'-cAMP (mutant H111A, pH 7.5, 37°C); Homo sapiens [Cabezas 2015]
- 6 mM-1 s-1 for ADP-ribose (mutant F37A/L196A, pH 7.5, 37°C); Homo sapiens [Cabezas 2015]
- 62 mM-1 s-1 for CDP-choline (mutant L196A, pH 7.5, 37°C); Homo sapiens [Cabezas 2015]
- 630 mM-1 s-1 for ADP-D-ribose (mutant enzyme D164N, at pH 7.0 and 37°C); Homo sapiens [Zha 2008]
- 650 mM-1 s-1 for ADP-ribose (mutant F37Y, pH 7.5, 37°C); Homo sapiens [Cabezas 2015]
- 67 mM-1 s-1 for ADP-D-ribose (mutant enzyme E115Q, at pH 7.0 and 37°C); Homo sapiens [Zha 2008]
- 7 mM-1 s-1 for 2',3'-cAMP (mutant F37A, pH 7.5, 37°C); Homo sapiens [Cabezas 2015]
- 72 mM-1 s-1 for ADP-D-ribose (mutant enzyme W28A, at pH 7.0 and 37°C); Homo sapiens [Zha 2008]
- 81 mM-1 s-1 for ADP-D-ribose (mutant enzyme Q82A, at pH 7.0 and 37°C); Homo sapiens [Zha 2008]
- 83 mM-1 s-1 for ADP-D-ribose (mutant enzyme D133A, at pH 7.0 and 37°C); Homo sapiens [Zha 2008]
- 89 mM-1 s-1 for ADP-D-ribose (mutant enzyme W46A, at pH 7.0 and 37°C); Homo sapiens [Zha 2008]
- 9 mM-1 s-1 for 2',3'-cAMP (mutant L196A, pH 7.5, 37°C); Homo sapiens [Cabezas 2015]
- 9 mM-1 s-1 for ADP-ribose (mutant F210A, pH 7.5, 37°C); Homo sapiens [Cabezas 2015]
- 97 mM-1 s-1 for ADP-D-ribose (mutant enzyme L98A, at pH 7.0 and 37°C); Homo sapiens [Zha 2008]

Specific activity:
- 0.439 µmol/min/mg (ADPRibase I); Rattus norvegicus [Canales 1995]
- 1.2 µmol/min/mg; Artemia sp. [Fernandez 1996]
- 12.81 µmol/min/mg (ADPRibase II); Rattus norvegicus [Canales 1995]
- 18.2 µmol/min/mg (ADPRibase-Mn); Rattus norvegicus [Canales 1995]
- 8.59 µmol/min/mg; Homo sapiens [Kim 1998]

Function:
- the ADP-ribose pyrophosphatase reaction in crystalline state is conducted by consecutive binding of two Mn(II) ions as cofactors. Amino acid sequence (with Nudix motif and substrate binding site) and structure comparisons of cytosolic ADPRases from Thermus thermophilus HB8 (Ndx4 and Ndx2), Mycobacterium tuberculosis (MtADPRase), Escherichia coli (EcADPRase), and humans (NUDT5), overview; Thermus thermophilus [Furuike 2016]
- the ADP-ribose pyrophosphatase reaction in crystalline state is conducted by consecutive binding of two Mn(II) ions as cofactors. Amino acid sequence (with Nudix motif and substrate binding site)and structure comparisons of cytosolic ADPRases from Thermus thermophilus HB8 (Ndx4 and Ndx2), Mycobacterium tuberculosis (MtADPRase), Escherichia coli (EcADPRase), and humans (NUDT5), overview; Homo sapiens, Escherichia coli, Mycobacterium tuberculosis [Furuike 2016]
- evolution (ADPRibase-Mn enzymes contain the dinuclear metal centre typical of the metallo-dependent phosphatases SCOP2 superfamily, forming within it a family of their own named as ADPRibase-Mn-like. ADPRibase-Mn proteins constitute also a functional family in the CATH classification, within cluster SC:3 of superfamily 3.60.21.10); Homo sapiens [Ribeiro 2018]
- evolution (adenosine diphosphate ribose pyrophosphatase (ADPRase) is a member of the Nudix family); Thermus thermophilus [Furuike 2016]
- malfunction (improved seed yield parameters and early flowering time upon overexpression of AtNUDX7 in Arabidopsis thaliana. Different levels of constitutive overexpresxadsion of the Arabidopsis AtNUDX7 gene in Arabidopsis and also in maize do not result in a mild drought stress tolerance phenotype. But downregulation of AtNUDX7 results in mild drought stress tolerance under water deficit but growth under normal conditions is reduced, phenotypes, overview); Arabidopsis thaliana [Njuguna 2019]
- metabolism (the poly(ADP-ribosyl)ation (PAR) pathway is a postxadtranslational protein modification process, activated upon single- or double-stranded DNA breaks, in which ADP-ribose subunits from nicotinamide adenine dinucleotide (NAD+) are covalently attached to target proteins mediated by the poly(ADP-ribose) polymerase enzyme (PARP, EC 2.4.2.30). PARP activity can be reversed by a poly(ADP-ribose) glycohydrolase enzyme (PARG, EC 3.2.1.143) generating free ADP-ribose molecules that can be degraded into adenosine monophosphate (AMP) and ribose-5-phosphate by the ADP-ribose-specific Nudix hydrolase enzyme. AMP can be utilized to replenish the ATP and NAD+, leading to maintenance of cellular homeostasis. Cytosolic enzymes AtNUDX2, AtNUDX6, AtNUDX7, and AtNUDX10 have pyrophosphohydrolase activity toward both ADP-ribose and NADH. Role of the poly(ADP-ribosyl)ation pathway in stress response and energy homeostasis, overview); Arabidopsis thaliana [Njuguna 2019]
- physiological function (NUDX7 contributes to 23% of the total diphosphohydrolase activity toward ADP-ribose under normal conditions, while under oxidative stress, the contribution of NUDX7 to the activity increases to 34%. Additionally, NUDX7 accounts for 53% of the total pyrophosphohydrolase activity toward NADH under normal conditions and the activity is increased by oxidative stress with NUDX7 contributing 57%); Arabidopsis thaliana [Ishikawa 2010]
- physiological function (TtADPRase catalyzes the metal-induced and concerted general acid-base hydrolysis of ADP ribose (ADPR) into AMP and ribose-5'-phosphate (R5P)); Thermus thermophilus [Furuike 2016]
- physiological function (cyclic ADP-ribose (cADPR) is a messenger for Ca2+ mobilization. Its turnover is believed to occur by glycohydrolysis to ADP-ribose. ADP-ribose/CDP-alcohol diphosphatase (ADPRibase-Mn) acts as cADPR phosphohydrolase with much lower efficiency than on its major substrates); Homo sapiens [Ribeiro 2018]
- physiological function (depletion of NUDT6 leads to an increased respiration rate and an alteration of the mitochondrial respiratory complexes expression); Homo sapiens [Debar 2023]
- physiological function (depletion of NUDT9 leads to an increased respiration rate and an alteration of the mitochondrial respiratory complexes expression); Homo sapiens [Debar 2023]

Enzyme: EC 3.6.1.13: ADP-ribose diphosphatase.

References:
[Sheikh 1998] Sheikh, S.; O'Handley, S.F.; Dunn, C.A.; Bessman, M.J. Identification and characterization of the nudix hydrolase from the archaeon, Methanococcus jannaschii, as a highly specific ADP-ribose pyrophosphatase (1998), J. Biol. Chem., 273, 20924-20928.
[Kim 1998] Kim, J.S.; Kim, W.Y.; Rho, H.W.; Park, J.W.; Park, B.H.; Han, M.K.; Kim, U.H.; Kim, H.R. Purification and characterization of adenosine diphosphate ribose pyrophosphatase from human erythrocytes (1998), Int. J. Biochem. Cell Biol., 30, 629-638.
[Dunn 1999] Dunn, C.A.; OæHandley, S.F.; Frick, D.N.; Bessman, M.J. Studies on the ADP-ribose pyrophosphatase subfamily of the nudix hydrolases and tentative identification of trgB, a gene associated with tellurite resistance (1999), J. Biol. Chem., 274, 32318-32324.
[Fernandez 1996] Fernandez, A.; Ribeiro, J.M.; Costas, M.J.; Pinto, R.M.; Canales, J.; Cameselle, J.C. Specific ADP-ribose pyrophosphatase from Artemia cysts and rat liver: effects of nitroprusside, fluoride and ionic strength (1996), Biochim. Biophys. Acta, 1290, 121-127.
[Canales 1995] Canales, J.; Pinto, R.M.; Costas, M.J.; Hernandez, M.T.; Miro, A.; Bernet, D.; Fernandez, A.; Cameselle, J.C. Rat liver nucleoside diphosphosugar or diphosphoalcohol pyrophosphatase different from nucleotide pyrophosphatase or phosphodiesterase I: substrate specificities of Mg2+- and/or Mn2+-depeneent hydrolases acting on ADP-ribose (1995), Biochim. Biophys. Acta, 1246, 167-177.
[Gasmi 1999] Gasmi, L.; Cartwright, J.L.; McLennan, A.G. Cloning, expression and characterization of YSA1H, a human adenosine 5'-diphosphosugar pyrophosphatase possessing a MutT motif (1999), Biochem. J., 344, 331-337.
[Lin 2001] Lin, S.; Gasmi, L.; Xie, Y.; Ying, K.; Gu, S.; Wang, Z.; Jin, H.; Chao, Y.; Wu, C.; Zhou, Z.; Tang, R.; Mao, Y.; McLennan, A.G. Cloning, expression and characterisation of a human Nudix hydrolase specific for adenosine 5'-diphosphoribose (ADP-ribose) (2001), Biochim. Biophys. Acta, 1594, 127-135.
[Okuda 2004] Okuda, K.; Nishiyama, Y.; Morita, E.H.; Hayashi, H. Identification and characterization of NuhA, a novel Nudix hydrolase specific for ADP-ribose in the cyanobacterium Synechococcus sp. PCC 7002 (2004), Biochim. Biophys. Acta, 1699, 245-252.
[Yoshiba 2004] Yoshiba, S.; Ooga, T.; Nakagawa, N.; Shibata, T.; Inoue, Y.; Yokoyama, S.; Kuramitsu, S.; Masui, R. Structural insights into the Thermus thermophilus ADP-ribose pyrophosphatase mechanism via crystal structures with the bound substrate and metal (2004), J. Biol. Chem., 279, 37163-37174.
[Ooga 2005] Ooga, T.; Yoshiba, S.; Nakagawa, N.; Kuramitsu, S.; Masui, R. Molecular mechanism of the Thermus thermophilus ADP-ribose pyrophosphatase from mutational and kinetic studies (2005), Biochemistry, 44, 9320-9329.
[Okuda 2005] Okuda, K.; Hayashi, H.; Nishiyama, Y. Systematic characterization of the ADP-ribose pyrophosphatase family in the Cyanobacterium Synechocystis sp. strain PCC 6803 (2005), J. Bacteriol., 187, 4984-4991.
[Ogawa 2005] Ogawa, T.; Ueda, Y.; Yoshimura, K.; Shigeoka, S. Comprehensive analysis of cytosolic Nudix hydrolases in Arabidopsis thaliana (2005), J. Biol. Chem., 280, 25277-25283.
[Wakamatsu 2008] Wakamatsu, T.; Nakagawa, N.; Kuramitsu, S.; Masui, R. Structural basis for different substrate specificities of two ADP-ribose pyrophosphatases from Thermus thermophilus HB8 (2008), J. Bacteriol., 190, 1108-1117.
[Zha 2008] Zha, M.; Guo, Q.; Zhang, Y.; Yu, B.; Ou, Y.; Zhong, C.; Ding, J. Molecular mechanism of ADP-ribose hydrolysis by human NUDT5 from structural and kinetic studies (2008), J. Mol. Biol., 379, 568-578.
[Ge 2007] Ge, J.; Wei, Z.; Huang, Y.; Yin, J.; Zhou, Z.; Zhong, J. AcMNPV ORF38 protein has the activity of ADP-ribose pyrophosphatase and is important for virus replication (2007), Virology, 361, 204-211.
[Ishikawa 2010] Ishikawa, K.; Yoshimura, K.; Ogawa, T.; Shigeoka, S. Distinct regulation of Arabidopsis ADP-ribose/NADH pyrophosphohydrolases, AtNUDX6 and 7, in biotic and abiotic stress responses (2010), Plant Signal. Behav., 5, 839-841.
[Cabezas 2015] Cabezas, A.; Ribeiro, J.; Rodrigues, J.; Lopez-Villamizar, I.; Fernandez, A.; Canales, J.; Pinto, R.; Costas, M.; Cameselle, J. Molecular bases of catalysis and ADP-ribose preference of human Mn2+-dependent adpribose/CDP-alcohol diphosphatase and conversion by mutagenesis to a preferential cyclic ADP-ribose phosphohydrolase (2015), PLoS ONE, 10, e0118680.
[Rodrigues 2012] Rodrigues, J.; Fernandez, A.; Canales, J.; Cabezas, A.; Ribeiro, J.; Costas, M.; Cameselle, J. Characterization of Danio rerio Mn2+-dependent ADP-ribose/CDP-alcohol diphosphatase, the structural prototype of the ADPRibase-Mn-like protein family (2012), PLoS ONE, 7, e42249.
[Rafty 2002] Rafty, L.A.; Schmidt, M.T.; Perraud, A.L.; Scharenberg, A.M.; Denu, J.M. Analysis of O-acetyl-ADP-ribose as a target for Nudix ADP-ribose hydrolases (2002), J. Biol. Chem., 277, 47114-47122.
[Furuike 2016] Furuike, Y.; Akita, Y.; Miyahara, I.; Kamiya, N. ADP-ribose pyrophosphatase reaction in crystalline state conducted by consecutive binding of two manganese (II) ions as cofactors (2016), Biochemistry, 55, 1801-1812 .
[Njuguna 2019] Njuguna, E.; Coussens, E.G.; Neyt, P.; Aesaert, S.; Storme, V.; Demuynck, K.; Vanhaeren, H.; Dhondt, S.; van Haver, Y.; Paul, L.; Inze, D.; Nelissen, H.; van Lijsebettens, M. Functional analysis of Arabidopsis and maize transgenic lines overexpressing the ADP-ribose/NADH pyrophosphohydrolase, AtNUDX7 (2019), Int. J. Dev. Biol., 63, 45-55 .
[Ribeiro 2018] Ribeiro, J.M.; Canales, J.; Cabezas, A.; Rodrigues, J.R.; Pinto, R.M.; Lopez-Villamizar, I.; Costas, M.J.; Cameselle, J.C. Specific cyclic ADP-ribose phosphohydrolase obtained by mutagenic engineering of Mn2+-dependent ADP-ribose/CDP-alcohol diphosphatase (2018), Sci. Rep., 8, 1036 .
[Debar 2023] Debar, L.; Ishak, L.; Moretton, A.; Anoosheh, S.; Morel, F.; Jenninger, L.; Garreau-Balandier, I.; Vernet, P.; Hofer, A.; van den Wildenberg, S.; Farge, G. NUDT6 and NUDT9, two mitochondrial members of the NUDIX family, have distinct hydrolysis activities (2023), Mitochondrion, 71, 93-103.